Organism: Homo sapiens
Source: UniProt tissue, tissue

Members (6):
- AIRE, FCRL2, NSRP1, RIPOR2, TRA, TRB

Category: Secondary lymphoid organs